HNF1B (HNF1 homeobox B)
Homo sapiens, HTRIdb

Content: experimentally verified transcription factor binding to human genes, grouped by technique and paper

Electrophoretic Mobility Shift Assay, PMID 12566316 (1):
FOLR1
